Operon: gstA
Species: Escherichia coli K-12 MG1655
Database: RegulonDB 14.5
Location: 1714377-1714982, forward strand
Promoter sequences: the transcription start is the capital letter

Genes in order:
1. gstA (b1635): glutathione S-transferase GstA

Transcription units:
- gstA, from promoter gstAp, start -50 from gstA, sequence cgtaaaattcagggaaactcttttacaagccgctaacttttcgttagcggctttttttttGttcagcaacgcactaccata. Weak evidence.
